Organism: Bifidobacteriaceae
Source: RegPrecise 3
Regulator type: Transcription factor
Genomes: Bifidobacterium longum NCC2705 (2 genes); Bifidobacterium adolescentis ATCC 15703 (5 genes); Bifidobacterium longum subsp. infantis ATCC 15697 (3 genes); Bifidobacterium bifidum NCIMB 41171 (1 genes); Bifidobacterium dentium Bd1 (2 genes); Bifidobacterium animalis subsp. lactis AD011 (1 genes); Bifidobacterium breve DSM 20213 (4 genes); Bifidobacterium angulatum DSM 20098 (3 genes)
Most common sites: AACCCTTTACTAAAGTTTG, ATTGATTTTGTAAAGTAAG, AAAGCATTGGTAAACAAGG, CACTATGTAGTAAAGTTAT, AGTTATTTACTGAAATACT, AAACCATTAGCAAAATATA

Regulated gene orthologs, most conserved first:
- lacZ (Beta-galactosidase (EC 3.2.1.23)): 6 of 8 genomes (BL0978, BAD_1605, Blon_2334, BDP_1647, BLA_0454, BIFBRE_00377)
- lacR (Transcriptional regulator of lactose utilization, LacI family): 5 of 8 genomes (BL1774, BAD_1189, Blon_0516, BbifN4_010100008270, BIFBRE_00376)
- lacS (Lactose and galactose permease, GPH translocator family): 4 of 8 genomes (BAD_1188, BDP_1646, BIFBRE_00378, BIFANG_00296)
- lacL (Beta-galactosidase, large subunit (EC 3.2.1.23)): 1 of 8 genomes (BIFANG_00292)
- lacM (Beta-galactosidase, small subunit (EC 3.2.1.23)): 1 of 8 genomes (BIFANG_00293)

Regulog: LacR - Bifidobacteriaceae
Biological process: Lactose utilization
Effector: Lactose
Regulator family: LacI
